MNXR150877: (2E,6E)-farnesyl-diphosphate diphosphate-lyase (cyclizing, alpha-copaene-forming)

Reaction: diphosphate (MNXM11) + alpha-Copaene (MNXM735800) = (2E,6E)-farnesyl diphosphate (MNXM1363833)
Mass and charge balanced.
Compounds:
- diphosphate (MNXM11; chebi:33019), HO7P2, charge -3, SMILES [H]OP(=O)([O-])OP(=O)([O-])[O-]
- alpha-Copaene (MNXM735800; keggC:C09639), C15H24, charge 0, SMILES CC1=CCC2[C@H]3[C@@H]1[C@]2(C)CC[C@H]3C(C)C
- (2E,6E)-farnesyl diphosphate (MNXM1363833; chebi:175763), C15H25O7P2, charge -3, SMILES CC(C)=CCC/C(C)=C/CC/C(C)=C/COP(=O)([O-])OP(=O)([O-])[O-]
EC numbers: 4.2.3.133 (alpha-copaene synthase)

The same reaction in each source database:
- KEGG R10584 ((2E,6E)-farnesyl-diphosphate diphosphate-lyase (cyclizing, alpha-copaene-forming)): trans,trans-Farnesyl diphosphate <=> alpha-Copaene + Diphosphate
